Organism: Escherichia coli K-12 MG1655
General function: Involved in cellular amino acid biosynthetic process
Specific function: Specific function unknown

Pathways:
Microbial metabolism in diverse environments (ec01120); Nitrogen metabolism (ec00910); Purine metabolism (ec00230)

Metabolites:
Adenosine triphosphate; ADP; Ammonia; Ammonium; Carbamic acid; Carbamoylphosphate; Carbon dioxide; Hydrogen ion; Water

Gene Ontology:
Function: carbamate kinase activity; catalytic activity; kinase activity; transferase activity; transferase activity, transferring phosphorus-containing groups
Process: arginine metabolic process; cellular amino acid and derivative metabolic process; cellular amino acid biosynthetic process; cellular amino acid metabolic process; cellular metabolic process; glutamine family amino acid metabolic process; metabolic process

References:
PMID 9278503, PMID 16738553

Protein: Carbamate kinase-like protein yqeA (yqeA, b2874, UniProt Q46807)